Reaction: 2 Potassium ferricyanide (MNXM1137475) + 2 H2O (WATER) = 2 Potassium ferrocyanide (MNXM168899) + O2 (MNXM735438)
Not balanced or not checked.
Compounds:
- Potassium ferricyanide (MNXM1137475; sabiorkM:32142)
- H2O (WATER; mnx:WATER), H2O, charge 0, SMILES [H]O[H]
- Potassium ferrocyanide (MNXM168899; sabiorkM:27993)
- O2 (MNXM735438; chebi:15379), O2, charge 0, SMILES O=O

The same reaction in each source database:
- SABIO-RK: O2 + 2 Potassium ferrocyanide = 2 H2O + 2 Potassium ferricyanide

Names: catechol oxidase; laccase
EC numbers: 1.10.3.1 (catechol oxidase); 1.10.3.2 (laccase)
Source identifiers: SABIO-RK 15772
MetaNetX MNXR195157
